Valine, leucine and isoleucine biosynthesis in Yarrowia lipolytica
Subsystem of iYali, a genome-scale metabolic model of Yarrowia lipolytica. It holds 14 reactions and 9 genes.

1. 2-isopropylmalate synthase (y000024), EC 2.3.3.13
   3-methyl-2-oxobutanoate + acetyl-CoA + H2O => 2-isopropylmalate + coenzyme A + H+  (cytoplasm)
   Genes: YALI0B07447g
   Evidence: PMID 6090272
   KEGG R01213
   Note: Reaction included due to bidirectional BLAST with S. cerevisiae gene, added by getModelFromHomology

2. 2-isopropylmalate hydratase (y000023), EC 4.2.1.33
   2-isopropylmaleic acid + H2O <=> 2-isopropylmalate  (cytoplasm)
   Genes: YALI0B01364g
   Evidence: PMID 3071717
   KEGG R03968
   Note: Reaction included due to orthology and bidirectional BLAST with S. cerevisiae gene, added by getModelFromHomology

3. 3-isopropylmalate dehydratase (y000060), EC 4.2.1.33
   (2R,3S)-3-isopropylmalate <=> 2-isopropylmaleic acid + H2O  (cytoplasm)
   Genes: YALI0B01364g
   Evidence: PMID 3071717
   KEGG R04001
   Note: Reaction included due to orthology and bidirectional BLAST with S. cerevisiae gene, added by getModelFromHomology

4. 3-isopropylmalate dehydrogenase (y000061), EC 1.1.1.85
   (2R,3S)-3-isopropylmalate + NAD => (2S)-2-isopropyl-3-oxosuccinate + H+ + NADH  (cytoplasm)
   Genes: YALI0C00407g
   Evidence: PMID 6297759
   KEGG R04426
   Note: Identified by MENECO to produce biomass components

5. acetolactate synthase (y000097), EC 2.2.1.6
   H+ + 2 pyruvate => 2-acetyllactic acid + carbon dioxide  (mitochondrion)
   Genes: YALI0C00253g or (YALI0C09636g and YALI0C00253g)
   Evidence: PMID 8972574
   KEGG R00006
   Note: Reaction included due to orthology and bidirectional BLAST with S. cerevisiae gene, added by getModelFromHomology, manual curated grRules

6. acetohydroxy acid isomeroreductase (y000096), EC 1.1.1.86
   2-acetyllactic acid + H+ + NADPH => (R)-2,3-dihydroxy-3-methylbutanoate + NADP(+)  (mitochondrion)
   Genes: YALI0D03135g
   Evidence: PMID 8972574
   Note: Reaction included due to orthology and bidirectional BLAST with S. cerevisiae gene, added by getModelFromHomology

7. dihydroxy-acid dehydratase (2,3-dihydroxy-3-methylbutanoate) (y000352), EC 4.2.1.9
   (R)-2,3-dihydroxy-3-methylbutanoate => 3-methyl-2-oxobutanoate + H2O  (mitochondrion)
   Genes: YALI0C23408g
   Evidence: PMID 14576278
   KEGG R04441
   Note: Reaction included due to orthology and bidirectional BLAST with S. cerevisiae gene, added by getModelFromHomology

8. 2-isopropylmalate synthase (y000025), EC 2.3.3.13
   3-methyl-2-oxobutanoate + acetyl-CoA + H2O => 2-isopropylmalate + coenzyme A + H+  (mitochondrion)
   Genes: YALI0B07447g
   Evidence: PMID 6090272
   KEGG R01213
   Note: Reaction included due to bidirectional BLAST with S. cerevisiae gene, added by getModelFromHomology

9. L-serine deaminase (y000689), EC 4.3.1.17, 4.3.1.19
   L-serine => ammonium + pyruvate  (cytoplasm)
   Genes: YALI0E10307g
   Evidence: PMID 2194168
   Note: Reaction included due to bidirectional BLAST with S. cerevisiae gene, added by getModelFromHomology

10. L-threonine deaminase (y000692), EC 4.3.1.17, 4.3.1.19
   L-threonine => 2-oxobutanoate + ammonium  (cytoplasm)
   Genes: YALI0E10307g
   Evidence: PMID 1628804
   Note: Reaction included due to bidirectional BLAST with S. cerevisiae gene, added by getModelFromHomology

11. L-threonine deaminase (y000693), EC 4.3.1.19
   L-threonine => 2-oxobutanoate + ammonium  (mitochondrion)
   Genes: YALI0D02497g
   Evidence: PMID 3289762
   Note: Reaction included due to orthology and bidirectional BLAST with S. cerevisiae gene, added by getModelFromHomology

12. 2-aceto-2-hydroxybutanoate synthase (y000016), EC 2.2.1.6
   2-oxobutanoate + H+ + pyruvate => (S)-2-acetyl-2-hydroxybutanoate + carbon dioxide  (mitochondrion)
   Genes: YALI0C00253g or (YALI0C09636g and YALI0C00253g)
   Evidence: PMID 8972574
   KEGG R08648
   Note: Reaction included due to orthology and bidirectional BLAST with S. cerevisiae gene, added by getModelFromHomology, manual curated grRules

13. ketol-acid reductoisomerase (2-aceto-2-hydroxybutanoate) (y000669), EC 1.1.1.86
   (S)-2-acetyl-2-hydroxybutanoate + H+ + NADPH => (2R,3R)-2,3-dihydroxy-3-methylpentanoate + NADP(+)  (mitochondrion)
   Genes: YALI0D03135g
   Evidence: PMID 3027658
   Note: Reaction included due to orthology and bidirectional BLAST with S. cerevisiae gene, added by getModelFromHomology

14. dihydroxy-acid dehydratase (2,3-dihydroxy-3-methylpentanoate) (y000353), EC 4.2.1.9
   (2R,3R)-2,3-dihydroxy-3-methylpentanoate => (S)-3-methyl-2-oxopentanoate + H2O  (mitochondrion)
   Genes: YALI0C23408g
   Evidence: PMID 14576278
   KEGG R05070
   Note: Reaction included due to orthology and bidirectional BLAST with S. cerevisiae gene, added by getModelFromHomology